# Lidofenin (USAN/INN)
KEGG drug D04730
Also called: Hepato-Scan (TN)

## Properties
- Formula: C14H18N2O5
- Exact mass: 294.1216
- Mol weight: 294.30

## Efficacy
- Diagnostic aid (hepatic function determination)

## Comment
- Methyliminodiacetic acid derivative

## Cross-references
- CAS: 59160-29-1
- PubChem: 47206553
- LigandBox: D04730
- J-GLOBAL: J11.171F
